A logical model (Homo sapiens)


Species
- Host_space_translation_space_complex_complex_epithelial_space_cell: symbol csa427; levels 0-1; fixed; GO:0070992
- Nucleocapsid_complex_SARS-CoV-2_space_virion: symbol csa357; levels 0-1; GO:0019013; refseq NC_045512; hgnc N; GeneID 43740575; UniProt P0DTC9 N
- ACE2:SPIKE_space_complex_complex_SARS-CoV-2_space_virion: symbol csa431; levels 0-1; fixed; Ensembl ENSG00000130234; EC 3.4.17.23; EC 3.4.17.-; hgnc 13557; UniProt Q9BYF1 ACE2; GeneID 59272; refseq NM_001371415; hgnc ACE2
- Nucleocapsid_complex_SARS-CoV-2_space_virion: symbol csa374; levels 0-1; fixed; GO:0019013; refseq NC_045512; hgnc N; GeneID 43740575; UniProt P0DTC9 N
- Nucleocapsid_complex_SARS-CoV-2_space_virion: symbol csa387; levels 0-1; GO:0019013; refseq NC_045512; hgnc N; GeneID 43740575; UniProt P0DTC9 N
- ACE2:SPIKE_space_complex_complex_SARS-CoV-2_space_virion: symbol csa430; levels 0-1; Ensembl ENSG00000130234; EC 3.4.17.23; EC 3.4.17.-; hgnc 13557; UniProt Q9BYF1 ACE2; GeneID 59272; refseq NM_001371415; hgnc ACE2
- Replication_space_transcription_space_complex:N_space_oligomer_complex: symbol csa398; levels 0-1; hgnc N; GeneID 43740575; UniProt P0DTC9 N
- Replication_space_transcription_space_complex_complex_double_space_membrane_space_vesicle_space_viral_space_factory: symbol csa410; levels 0-1
- Endoplasmic_space_reticulum_complex: symbol csa439; levels 0-1; fixed; GO:0005783
- Host_space_translation_space_complex_complex_double_space_membrane_space_vesicle_space_viral_space_factory: symbol csa429; levels 0-1; fixed; GO:0070992
- Nucleocapsid_complex_SARS-CoV-2_space_virion: symbol csa391; levels 0-1; GO:0019013; refseq NC_045512; hgnc N; GeneID 43740575; UniProt P0DTC9 N
- Nucleocapsid_complex_endoplasmic_space_reticulum-Golgi_space_intermediate_space_compartment: symbol csa397; levels 0-1; GO:0019013; refseq NC_045512; hgnc N; GeneID 43740575; UniProt P0DTC9 N
- Nucleocapsid_complex_SARS-CoV-2_space_virion: symbol csa370; levels 0-1; fixed; GO:0019013; refseq NC_045512; hgnc N; GeneID 43740575; UniProt P0DTC9 N
- Nucleocapsid_complex_SARS-CoV-2_space_virion: symbol csa366; levels 0-1; fixed; GO:0019013; refseq NC_045512; hgnc N; GeneID 43740575; UniProt P0DTC9 N
- Double-membrane_space_vesicle_complex: symbol csa438; levels 0-1; GO:0039718
- ACE2:SPIKE_space_complex_complex_SARS-CoV-2_space_virion: symbol csa368; levels 0-1; Ensembl ENSG00000130234; EC 3.4.17.23; EC 3.4.17.-; hgnc 13557; UniProt Q9BYF1 ACE2; GeneID 59272; refseq NM_001371415; hgnc ACE2
- Nucleocapsid_complex_SARS-CoV-2_space_virion: symbol csa371; levels 0-1; fixed; GO:0019013; refseq NC_045512; hgnc N; GeneID 43740575; UniProt P0DTC9 N
- Host_space_translation_space_complex_complex_rough_space_endoplasmic_space_reticulum: symbol csa428; levels 0-1; fixed; GO:0070992
- Replication_space_transcription_space_complex_complex_double_space_membrane_space_vesicle_space_viral_space_factory: symbol csa440; levels 0-1
- Nucleocapsid_complex_SARS-CoV-2_space_virion: symbol csa365; levels 0-1; fixed; GO:0019013; refseq NC_045512; hgnc N; GeneID 43740575; UniProt P0DTC9 N
- Nucleocapsid_complex_SARS-CoV-2_space_virion: symbol csa389; levels 0-1; GO:0019013; refseq NC_045512; hgnc N; GeneID 43740575; UniProt P0DTC9 N
- S1:NRP1_space_complex_complex: symbol csa441; levels 0-1; InterPro IPR002551; GeneID 8829; hgnc 8004; UniProt O14786 NRP1; Ensembl ENSG00000099250; refseq NM_001024628; hgnc NRP1
- Nucleocapsid_complex_SARS-CoV-2_space_virion: symbol csa352; levels 0-1; fixed; GO:0019013; refseq NC_045512; hgnc N; GeneID 43740575; UniProt P0DTC9 N
- Nucleocapsid_complex_epithelial_space_cell: symbol csa369; levels 0-1; GO:0019013; refseq NC_045512; hgnc N; GeneID 43740575; UniProt P0DTC9 N
- Nucleocapsid_complex_SARS-CoV-2_space_virion: symbol csa432; levels 0-1; fixed; GO:0019013; refseq NC_045512; hgnc N; GeneID 43740575; UniProt P0DTC9 N
- (+)ss_space_gRNA_rna_double_space_membrane_space_vesicle_space_viral_space_factory: symbol sa2153; levels 0-1; refseq NC_045512
- M_SARS-CoV-2_space_virion: symbol sa2024; levels 0-1; GeneID 43740571; UniProt P0DTC5
- Orf6_space_(-)ss_space_sgmRNA_rna_double_space_membrane_space_vesicle_space_viral_space_factory: symbol sa2297; levels 0-1
- Nsp8_epithelial_space_cell: symbol sa2362; levels 0-1
- pp1a_space_Nsp6-11: symbol sa2224; levels 0-1; EC 3.4.19.12; EC 3.4.22.69; UniProt P0DTC1; EC 3.4.22.-; GeneID 43740578
- Orf7a_space_(+)ss_space_sgmRNA_rna: symbol sa2105; levels 0-1
- Orf9b_space_(-)ss_space_sgmRNA_rna_double_space_membrane_space_vesicle_space_viral_space_factory: symbol sa2300; levels 0-1
- pp1a_space_Nsp3-11_endoplasmic_space_reticulum: symbol sa2240; levels 0-1; EC 3.4.19.12; EC 3.4.22.69; UniProt P0DTD1 rep; hgnc rep; EC 3.1.-.-; EC 2.7.7.48; EC 2.1.1.-; EC 3.4.22.-
- CTSB: symbol sa1524; levels 0-1; fixed; Ensembl ENSG00000164733; GeneID 1508; refseq NM_147780; UniProt P07858 CTSB; hgnc 2527; EC 3.4.22.1; hgnc CTSB
- N_space_(+)ss_space_sgmRNA_rna: symbol sa1962; levels 0-1; GeneID 43740575
- M_endoplasmic_space_reticulum-Golgi_space_intermediate_space_compartment: symbol sa1891; levels 0-1; GeneID 43740571; UniProt P0DTC5
- Nsp9: symbol sa2201; levels 0-1
- S1_endosome: symbol sa1516; levels 0-1; InterPro IPR002551
- M_space_(+)ss_space_sgmRNA_rna: symbol sa2113; levels 0-1
- S_SARS-CoV-2_space_virion: symbol sa2009; levels 0-1; UniProt P0DTC2 S; GeneID 43740568; hgnc S
- Orf7a_SARS-CoV-2_space_virion: symbol sa2025; levels 0-1; GeneID 43740573; UniProt P0DTC7
- M_epithelial_space_cell: symbol sa2066; levels 0-1; GeneID 43740571; UniProt P0DTC5
- Nsp3: symbol sa2222; levels 0-1; UniProt Nsp3
- E_SARS-CoV-2_space_virion: symbol sa2039; levels 0-1; GeneID 43740570; hgnc E; UniProt P0DTC4 E
- Host_space_translation_phenotype_epithelial_space_cell: symbol sa2358; levels 0-1; GO:0006412
- Orf8_space_(+)ss_space_sgmRNA_rna: symbol sa2107; levels 0-1
- Orf3a_space_ds_space_sgmRNA_rna: symbol sa2348; levels 0-1
- Orf7b_space_ds_space_sgmRNA_rna: symbol sa2352; levels 0-1
- Nsp2: symbol sa2357; levels 0-1
- S2_SARS-CoV-2_space_virion: symbol sa1601; levels 0-1; InterPro IPR002552
- E_endosome: symbol sa2115; levels 0-1; GeneID 43740570; hgnc E; UniProt P0DTC4 E
- Orf7b_rough_space_endoplasmic_space_reticulum: symbol sa1876; levels 0-1; GeneID 43740574; UniProt P0DTD8
- Nsp10: symbol sa2360; levels 0-1
- Orf6_space_space_(+)ss_space_sgmRNA_rna: symbol sa2108; levels 0-1
- Orf9b_endoplasmic_space_reticulum-Golgi_space_intermediate_space_compartment: symbol sa2249; levels 0-1; UniProt P0DTD2
- Orf6_endoplasmic_space_reticulum-Golgi_space_intermediate_space_compartment: symbol sa2246; levels 0-1; GeneID 43740572; UniProt P0DTC6
- E_space_ds_space_sgmRNA_rna: symbol sa2344; levels 0-1
- Nsp3-4_glycosylated: symbol sa2365; levels 0-1
- CTSL: symbol sa1525; levels 0-1; fixed; EC 3.4.22.15; hgnc CTSL; GeneID 1514; UniProt P07711 CTSL; Ensembl ENSG00000135047; refseq NM_001912; hgnc 2537
- Orf6_rough_space_endoplasmic_space_reticulum: symbol sa1874; levels 0-1; GeneID 43740572; UniProt P0DTC6
- Nsp16: symbol sa2199; levels 0-1
- Orf14_space_ds_space_sgmRNA_rna: symbol sa2351; levels 0-1
- Orf3a_space_(-)ss_space_sgmRNA_rna_epithelial_space_cell: symbol sa2322; levels 0-1
- Orf7b_endoplasmic_space_reticulum-Golgi_space_intermediate_space_compartment: symbol sa2251; levels 0-1; GeneID 43740574; UniProt P0DTD8
- FURIN: symbol sa1921; levels 0-1; fixed; hgnc 8568; Ensembl ENSG00000140564; EC 3.4.21.75; UniProt P09958 FURIN; GeneID 5045; hgnc FURIN; refseq NM_002569
- E_rough_space_endoplasmic_space_reticulum: symbol sa1687; levels 0-1; GeneID 43740570; hgnc E; UniProt P0DTC4 E
- Orf14_space_(-)ss_space_sgmRNA_rna_double_space_membrane_space_vesicle_space_viral_space_factory: symbol sa2301; levels 0-1
- Orf9b_rough_space_endoplasmic_space_reticulum: symbol sa1878; levels 0-1; UniProt P0DTD2
- E_space_(-)ss_space_sgmRNA_rna_double_space_membrane_space_vesicle_space_viral_space_factory: symbol sa2294; levels 0-1; GeneID 43740570
- Nsp3-4: symbol sa2242; levels 0-1
- Nsp14: symbol sa2206; levels 0-1
- Orf14_space_(-)ss_space_sgmRNA_rna_epithelial_space_cell: symbol sa2319; levels 0-1
- Nsp13: symbol sa2198; levels 0-1
- Orf7a_endosome: symbol sa2114; levels 0-1; GeneID 43740573; UniProt P0DTC7
- ACE2_default_compartment: symbol sa2239; levels 0-1; Ensembl ENSG00000130234; EC 3.4.17.23; EC 3.4.17.-; hgnc 13557; UniProt Q9BYF1 ACE2; GeneID 59272; refseq NM_001371415; hgnc ACE2
- Orf14_rough_space_endoplasmic_space_reticulum: symbol sa1877; levels 0-1; UniProt P0DTD3
- S_space_(-)ss_space_sgmRNA_rna_double_space_membrane_space_vesicle_space_viral_space_factory: symbol sa2295; levels 0-1
- S2_SARS-CoV-2_space_virion: symbol sa2063; levels 0-1; InterPro IPR002552
- ACE2_epithelial_space_cell: symbol sa2238; levels 0-1; Ensembl ENSG00000130234; EC 3.4.17.23; EC 3.4.17.-; hgnc 13557; UniProt Q9BYF1 ACE2; GeneID 59272; refseq NM_001371415; hgnc ACE2
- pp1ab_space_Nsp3-16_endoplasmic_space_reticulum: symbol sa2221; levels 0-1; EC 3.4.19.12; EC 3.4.22.69; UniProt P0DTD1 rep; hgnc rep; EC 3.1.-.-; EC 2.7.7.48; EC 2.1.1.-; EC 3.4.22.-
- Nsp11: symbol sa2364; levels 0-1
- Nsp12: symbol sa2197; levels 0-1
- S_space_(-)ss_space_sgmRNA_rna_epithelial_space_cell: symbol sa2325; levels 0-1
- Orf7b_space_(+)ss_space_sgmRNA_rna: symbol sa2106; levels 0-1
- Orf3a_endoplasmic_space_reticulum-Golgi_space_intermediate_space_compartment: symbol sa2247; levels 0-1; UniProt P0DTC3; GeneID 43740569
- S_endoplasmic_space_reticulum-Golgi_space_intermediate_space_compartment: symbol sa1893; levels 0-1; UniProt P0DTC2 S; GeneID 43740568; hgnc S
- cellular_space_response_space_to_space_exogenous_space_dsRNA_phenotype: symbol sa2291; levels 0-1; GO:0071360
- Orf7b_space_(-)ss_space_sgmRNA_rna_double_space_membrane_space_vesicle_space_viral_space_factory: symbol sa2302; levels 0-1
- Nsp6: symbol sa2204; levels 0-1
- S_space_(+)ss_space_sgmRNA_rna: symbol sa2112; levels 0-1
- cholesterol_simple_molecule: symbol sa2372; levels 0-1; fixed; CHEBI:16113
- E_space_(-)ss_space_sgmRNA_rna_epithelial_space_cell: symbol sa2326; levels 0-1; GeneID 43740570
- pp1a_space_Nsp3-11_endoplasmic_space_reticulum: symbol sa2220; levels 0-1; EC 3.4.19.12; EC 3.4.22.69; UniProt P0DTC1; EC 3.4.22.-; GeneID 43740578
- (-)ss_space_gRNA_rna: symbol sa2328; levels 0-1; refseq NC_045512
- N_epithelial_space_cell: symbol sa1667; levels 0-1; hgnc N; GeneID 43740575; UniProt P0DTC9 N
- Orf3a_space_(+)ss_space_sgmRNA_rna: symbol sa2104; levels 0-1
- Nsp1_epithelial_space_cell: symbol sa2216; levels 0-1
- Nsp15: symbol sa2205; levels 0-1
- Orf14_space_(+)ss_space_sgmRNA_rna: symbol sa2110; levels 0-1
- M_space_(-)ss_space_sgmRNA_rna_epithelial_space_cell: symbol sa2327; levels 0-1; GeneID 43740571
- M_endosome: symbol sa2116; levels 0-1; GeneID 43740571; UniProt P0DTC5
- N_space_ds_space_sgmRNA_rna: symbol sa2354; levels 0-1
- Orf7a_space_(-)ss_space_sgmRNA_rna_double_space_membrane_space_vesicle_space_viral_space_factory: symbol sa2296; levels 0-1
- Nsp7: symbol sa2203; levels 0-1
- Orf8_space_(-)ss_space_sgmRNA_rna_epithelial_space_cell: symbol sa2321; levels 0-1
- Orf7a_rough_space_endoplasmic_space_reticulum: symbol sa1875; levels 0-1; GeneID 43740573; UniProt P0DTC7
- E_space_(+)ss_space_sgmRNA_rna: symbol sa2111; levels 0-1
- Orf7a_epithelial_space_cell: symbol sa2067; levels 0-1; GeneID 43740573; UniProt P0DTC7
- pp1ab: symbol sa1790; levels 0-1; EC 3.4.19.12; EC 3.4.22.69; UniProt P0DTD1 rep; hgnc rep; EC 3.1.-.-; EC 2.7.7.48; EC 2.1.1.-; EC 3.4.22.-
- pp1ab_space_nsp6-16: symbol sa2229; levels 0-1; EC 3.4.19.12; EC 3.4.22.69; UniProt P0DTD1 rep; hgnc rep; EC 3.1.-.-; EC 2.7.7.48; EC 2.1.1.-; EC 3.4.22.-
- Orf7a_endoplasmic_space_reticulum-Golgi_space_intermediate_space_compartment: symbol sa2245; levels 0-1; GeneID 43740573; UniProt P0DTC7
- ACE2_epithelial_space_cell: symbol sa1462; levels 0-1; fixed; Ensembl ENSG00000130234; EC 3.4.17.23; EC 3.4.17.-; hgnc 13557; UniProt Q9BYF1 ACE2; GeneID 59272; refseq NM_001371415; hgnc ACE2
- Orf8_space_(-)ss_space_sgmRNA_rna_double_space_membrane_space_vesicle_space_viral_space_factory: symbol sa2299; levels 0-1
- Orf9b_space_(+)ss_space_sgmRNA_rna: symbol sa2109; levels 0-1
- Heparan_space_sulfate_simple_molecule: symbol sa2369; levels 0-1; fixed; CHEBI:28815
- Orf7a_space_(-)ss_space_sgmRNA_rna_epithelial_space_cell: symbol sa2324; levels 0-1
- Orf6_space_ds_space_sgmRNA_rna: symbol sa2347; levels 0-1
- NRP1: symbol sa2371; levels 0-1; fixed; GeneID 8829; hgnc 8004; UniProt O14786 NRP1; Ensembl ENSG00000099250; refseq NM_001024628; hgnc NRP1
- Nsp5: symbol sa2241; levels 0-1
- Camostat_space_mesylate_drug: symbol sa1544; levels 0-1; fixed; PubChem 2536
- S1_default_compartment: symbol sa1539; levels 0-1; InterPro IPR002551
- ds_space_gRNA_rna: symbol sa2342; levels 0-1; refseq NC_045512
- M_space_ds_space_sgmRNA_rna: symbol sa2343; levels 0-1
- pp1a: symbol sa1789; levels 0-1; EC 3.4.19.12; EC 3.4.22.69; UniProt P0DTC1; EC 3.4.22.-; GeneID 43740578
- N_space_space_(-)ss_space_sgmRNA_rna: symbol sa2353; levels 0-1; GeneID 43740575
- pp1ab_space_Nsp3-16_endoplasmic_space_reticulum: symbol sa2244; levels 0-1; EC 3.4.19.12; EC 3.4.22.69; UniProt P0DTD1 rep; hgnc rep; EC 3.1.-.-; EC 2.7.7.48; EC 2.1.1.-; EC 3.4.22.-
- Nsp8_endoplasmic_space_reticulum: symbol sa2202; levels 0-1
- Orf3a_space_(-)ss_space_sgmRNA_rna_double_space_membrane_space_vesicle_space_viral_space_factory: symbol sa2298; levels 0-1
- Nsp1_endoplasmic_space_reticulum: symbol sa2356; levels 0-1
- Orf3a_rough_space_endoplasmic_space_reticulum: symbol sa1873; levels 0-1; UniProt P0DTC3; GeneID 43740569
- M_rough_space_endoplasmic_space_reticulum: symbol sa1686; levels 0-1; GeneID 43740571; UniProt P0DTC5
- Orf9b_space_(-)ss_space_sgmRNA_rna_epithelial_space_cell: symbol sa2320; levels 0-1
- S_space_ds_space_sgmRNA_rna: symbol sa2345; levels 0-1
- Orf9b_space_ds_space_sgmRNA_rna: symbol sa2350; levels 0-1
- Orf8_space_ds_space_sgmRNA_rna: symbol sa2349; levels 0-1
- M_space_(-)ss_space_sgmRNA_rna_double_space_membrane_space_vesicle_space_viral_space_factory: symbol sa2292; levels 0-1; GeneID 43740571
- Orf7a_space_ds_space_sgmRNA_rna: symbol sa2346; levels 0-1
- Orf7b_space_(-)ss_space_sgmRNA_rna_epithelial_space_cell: symbol sa2318; levels 0-1
- Orf6_space_(-)ss_space_sgmRNA_rna_epithelial_space_cell: symbol sa2323; levels 0-1
- ACE2_epithelial_space_cell: symbol sa1545; levels 0-1; fixed; Ensembl ENSG00000130234; EC 3.4.17.23; EC 3.4.17.-; hgnc 13557; UniProt Q9BYF1 ACE2; GeneID 59272; refseq NM_001371415; hgnc ACE2
- N_space_(-)ss_space_sgmRNA_rna: symbol sa2355; levels 0-1
- Host_space_translation_phenotype_endoplasmic_space_reticulum: symbol sa2237; levels 0-1; GO:0006412
- TMPRSS2: symbol sa1537; levels 0-1; fixed; hgnc 11876; hgnc TMPRSS2; UniProt O15393 TMPRSS2; GeneID 7113; EC 3.4.21.-; Ensembl ENSG00000184012; refseq NM_001135099
- (+)ss_space_gRNA_rna_epithelial_space_cell: symbol sa1675; levels 0-1; refseq NC_045512
- N_epithelial_space_cell: symbol sa1887; levels 0-1; hgnc N; GeneID 43740575; UniProt P0DTC9 N
- Orf8_endoplasmic_space_reticulum-Golgi_space_intermediate_space_compartment: symbol sa2248; levels 0-1; UniProt P0DTC8; GeneID 43740577
- E_endoplasmic_space_reticulum-Golgi_space_intermediate_space_compartment: symbol sa1892; levels 0-1; GeneID 43740570; hgnc E; UniProt P0DTC4 E
- S_rough_space_endoplasmic_space_reticulum: symbol sa1688; levels 0-1; UniProt P0DTC2 S; GeneID 43740568; hgnc S
- Nsp4: symbol sa2228; levels 0-1
- Orf14_endoplasmic_space_reticulum-Golgi_space_intermediate_space_compartment: symbol sa2250; levels 0-1; UniProt P0DTD3
- Orf8_rough_space_endoplasmic_space_reticulum: symbol sa1879; levels 0-1; UniProt P0DTC8; GeneID 43740577

Logical rules
- Nucleocapsid_complex_SARS-CoV-2_space_virion (csa357): level 1 if csa430 = 1; otherwise 0
   inputs: ACE2:SPIKE_space_complex_complex_SARS-CoV-2_space_virion (csa430) (activates)
   PMID 32142651, PMID 32094589
- Nucleocapsid_complex_SARS-CoV-2_space_virion (csa387): level 1 if csa389 = 1; otherwise 0
   inputs: Nucleocapsid_complex_SARS-CoV-2_space_virion (csa389) (activates)
   PMID 31226023
- ACE2:SPIKE_space_complex_complex_SARS-CoV-2_space_virion (csa430): level 1 if sa1462 = 1 and sa2009 = 1 and sa2009 = 1 and sa2369 = 1; otherwise 0
   inputs: ACE2_epithelial_space_cell (sa1462) (activates), S_SARS-CoV-2_space_virion (activates), Heparan_space_sulfate_simple_molecule (activates)
   PMID 32970989, PMID 32142651, PMID 32094589
- Replication_space_transcription_space_complex:N_space_oligomer_complex: level 1 if sa1887 = 1 or csa410 = 1; otherwise 0
   inputs: N_epithelial_space_cell (sa1887) (activates), Replication_space_transcription_space_complex_complex_double_space_membrane_space_vesicle_space_viral_space_factory (csa410) (activates)
   PMID 28720894
- Replication_space_transcription_space_complex_complex_double_space_membrane_space_vesicle_space_viral_space_factory (csa410): level 1 if sa2199 = 1 and sa2205 = 1 and sa2206 = 1 and sa2198 = 1 and sa2197 = 1 and sa2201 = 1 and sa2202 = 1 and sa2203 = 1 and sa2204 = 1 and sa2222 = 1 and sa2228 = 1 and sa2362 = 1 and sa2360 = 1 and sa2357 = 1 and sa2360 = 1 and sa2204 = 1 and sa2203 = 1 and sa2201 = 1 and sa2357 = 1 or csa440 = 1; otherwise 0
   inputs: Nsp16 (activates), Nsp15 (activates), Nsp14 (activates), Nsp13 (activates), Nsp12 (activates), Nsp9 (activates), Nsp8_endoplasmic_space_reticulum (activates), Nsp7 (activates), Nsp6 (activates), Nsp3 (activates), Nsp4 (activates), Nsp8_epithelial_space_cell (activates), Nsp10 (activates), Nsp2 (activates), Replication_space_transcription_space_complex_complex_double_space_membrane_space_vesicle_space_viral_space_factory (csa440) (activates)
   PMID 11907209, PMID 30632963
- Nucleocapsid_complex_SARS-CoV-2_space_virion (csa391): level 1 if csa397 = 1; otherwise 0
   inputs: Nucleocapsid_complex_endoplasmic_space_reticulum-Golgi_space_intermediate_space_compartment (activates)
   PMID 31226023
- Nucleocapsid_complex_endoplasmic_space_reticulum-Golgi_space_intermediate_space_compartment: level 1 if csa398 = 1 and sa2153 = 1; otherwise 0
   inputs: Replication_space_transcription_space_complex:N_space_oligomer_complex (activates), (+)ss_space_gRNA_rna_double_space_membrane_space_vesicle_space_viral_space_factory (activates)
   PMID 28720894
- Double-membrane_space_vesicle_complex: level 1 if (sa2228 = 1 or sa2222 = 1 or sa2204 = 1 or sa2204 = 1) and csa439 = 1; otherwise 0
   inputs: Endoplasmic_space_reticulum_complex (activates), Nsp4 (activates), Nsp3 (activates), Nsp6 (activates)
   PMID 23943763
- ACE2:SPIKE_space_complex_complex_SARS-CoV-2_space_virion (csa368): level 1 if sa2009 = 1 and sa1545 = 1 and sa2009 = 1 and sa2369 = 1; otherwise 0
   inputs: S_SARS-CoV-2_space_virion (activates), ACE2_epithelial_space_cell (sa1545) (activates), Heparan_space_sulfate_simple_molecule (activates)
   PMID 32970989, PMID 32142651, PMID 32155444, PMID 32094589
- Replication_space_transcription_space_complex_complex_double_space_membrane_space_vesicle_space_viral_space_factory (csa440): level 1 if csa398 = 1 and sa2153 = 1; otherwise 0
   inputs: Replication_space_transcription_space_complex:N_space_oligomer_complex (activates), (+)ss_space_gRNA_rna_double_space_membrane_space_vesicle_space_viral_space_factory (activates)
   PMID 28720894
- Nucleocapsid_complex_SARS-CoV-2_space_virion (csa389): level 1 if csa391 = 1; otherwise 0
   inputs: Nucleocapsid_complex_SARS-CoV-2_space_virion (csa391) (activates)
   PMID 31226023
- S1:NRP1_space_complex_complex: level 1 if sa1539 = 1 and sa2371 = 1; otherwise 0
   inputs: S1_default_compartment (activates), NRP1 (activates)
   PMID 33082294, PMID 33082293
- Nucleocapsid_complex_epithelial_space_cell: level 1 if (sa1601 = 1 or sa2372 = 1 or csa441 = 1) and csa374 = 1 and sa2024 = 1 and sa2025 = 1 and sa2039 = 1 or csa365 = 1 and sa2039 = 1 and sa2025 = 1 and sa2024 = 1 and sa1601 = 1; otherwise 0
   inputs: Nucleocapsid_complex_SARS-CoV-2_space_virion (csa374) (activates), M_SARS-CoV-2_space_virion (activates), Orf7a_SARS-CoV-2_space_virion (activates), E_SARS-CoV-2_space_virion (activates), S2_SARS-CoV-2_space_virion (sa1601) (activates), cholesterol_simple_molecule (activates), S1:NRP1_space_complex_complex (activates), Nucleocapsid_complex_SARS-CoV-2_space_virion (csa365) (activates)
   PMID 32047258, PMID 32142651, PMID 32944968, PMID 32094589, PMID 32047258, PMID 32142651
- (+)ss_space_gRNA_rna_double_space_membrane_space_vesicle_space_viral_space_factory: level 1 if sa2342 = 1; otherwise 0
   inputs: ds_space_gRNA_rna (activates)
- M_SARS-CoV-2_space_virion: level 1 if sa1891 = 1; otherwise 0
   inputs: M_endoplasmic_space_reticulum-Golgi_space_intermediate_space_compartment (activates)
   PMID 31226023
- Orf6_space_(-)ss_space_sgmRNA_rna_double_space_membrane_space_vesicle_space_viral_space_factory: level 1 if sa2347 = 1; otherwise 0
   inputs: Orf6_space_ds_space_sgmRNA_rna (activates)
- Nsp8_epithelial_space_cell: level 1 if sa2224 = 1 and sa2241 = 1; otherwise 0
   inputs: pp1a_space_Nsp6-11 (activates), Nsp5 (activates)
   PMID 11907209
- pp1a_space_Nsp6-11: level 1 if sa2240 = 1; otherwise 0
   inputs: pp1a_space_Nsp3-11_endoplasmic_space_reticulum (sa2240) (activates)
   PMID 21203998, PMID 15564471
- Orf7a_space_(+)ss_space_sgmRNA_rna: level 1 if sa2346 = 1; otherwise 0
   inputs: Orf7a_space_ds_space_sgmRNA_rna (activates)
- Orf9b_space_(-)ss_space_sgmRNA_rna_double_space_membrane_space_vesicle_space_viral_space_factory: level 1 if sa2350 = 1; otherwise 0
   inputs: Orf9b_space_ds_space_sgmRNA_rna (activates)
- pp1a_space_Nsp3-11_endoplasmic_space_reticulum (sa2240): level 1 if sa2220 = 1; otherwise 0
   inputs: pp1a_space_Nsp3-11_endoplasmic_space_reticulum (sa2220) (activates)
   PMID 21203998
- N_space_(+)ss_space_sgmRNA_rna: level 1 if sa2354 = 1; otherwise 0
   inputs: N_space_ds_space_sgmRNA_rna (activates)
- M_endoplasmic_space_reticulum-Golgi_space_intermediate_space_compartment: level 1 if sa1686 = 1; otherwise 0
   inputs: M_rough_space_endoplasmic_space_reticulum (activates)
   PMID 31226023
- Nsp9: level 1 if sa2229 = 1 and sa2241 = 1 or sa2224 = 1 and sa2241 = 1; otherwise 0
   inputs: pp1ab_space_nsp6-16 (activates), Nsp5 (activates), pp1a_space_Nsp6-11 (activates)
   PMID 11907209, PMID 11907209
- S1_endosome: level 1 if (sa1524 = 1 or sa1525 = 1) and csa431 = 1; otherwise 0
   inputs: ACE2:SPIKE_space_complex_complex_SARS-CoV-2_space_virion (csa431) (activates), CTSB (activates), CTSL (activates)
   PMID 32142651
- M_space_(+)ss_space_sgmRNA_rna: level 1 if sa2343 = 1; otherwise 0
   inputs: M_space_ds_space_sgmRNA_rna (activates)
- S_SARS-CoV-2_space_virion: level 1 if sa1893 = 1; otherwise 0
   inputs: S_endoplasmic_space_reticulum-Golgi_space_intermediate_space_compartment (activates)
   PMID 31226023
- Orf7a_SARS-CoV-2_space_virion: level 1 if sa2245 = 1; otherwise 0
   inputs: Orf7a_endoplasmic_space_reticulum-Golgi_space_intermediate_space_compartment (activates)
   PMID 31226023
- M_epithelial_space_cell: level 1 if (sa1601 = 1 or sa2372 = 1 or csa441 = 1) and csa374 = 1 and sa2024 = 1 and sa2025 = 1 and sa2039 = 1; otherwise 0
   inputs: Nucleocapsid_complex_SARS-CoV-2_space_virion (csa374) (activates), M_SARS-CoV-2_space_virion (activates), Orf7a_SARS-CoV-2_space_virion (activates), E_SARS-CoV-2_space_virion (activates), S2_SARS-CoV-2_space_virion (sa1601) (activates), cholesterol_simple_molecule (activates), S1:NRP1_space_complex_complex (activates)
   PMID 32047258, PMID 32142651, PMID 32944968, PMID 32094589
- Nsp3: level 1 if sa2365 = 1 or sa2365 = 1; otherwise 0
   inputs: Nsp3-4_glycosylated (activates)
   PMID 15564471, PMID 15564471

This is 938 (SBML model, repository marinaEM/Hipathia_IFN1_Renin-Angiotensin_analysis).

Organism: Homo sapiens (part 1 of 2)